Pathway figure: Illustration of key proteins in the Rho GTPase signal–transduction pathway, focusing on the KALRN, CDGAP, and MYLK genes
Paper: Peakwide Mapping on Chromosome 3q13 Identifies the Kalirin Gene as a Novel Candidate Gene for Coronary Artery Disease. Liyong Wang, et al. Am J Hum Genet. 2007 Apr;80(4):650-663. PMC1852708, F6
Automatic matches of the figure's words to Homo sapiens gene names (unchecked): EPHB2, NTRK1, RHOA, RHO, CDC42, MYLK

Caption: Illustration of key proteins in the Rho GTPase signal–transduction pathway, focusing on the KALRN, CDGAP, and MYLK genes. The Rho GTPase signal–transduction pathway focusing on the three associated genes on chromosome 3q13-21—KALRN, CDGAP, and MYLK—is illustrated. Displayed P values are the smallest P value for each gene from the joint analysis of the combined CATHGEN initial and validation data sets.
